An enzyme

Reaction
  N2-(D-1,3-dicarboxypropyl)-L-arginine + NADP+ + H2O = L-arginine + 2-oxoglutarate + NADPH + H+

Reactions in KEGG
  Nopaline + NADP+ + H2O <=> L-Arginine + 2-Oxoglutarate + NADPH + H+ (R00563)

Substrates
  N2-(D-1,3-dicarboxypropyl)-L-arginine; NADP+; H2O

Products
  L-arginine; 2-oxoglutarate; NADPH; H+

Pathways
  Arginine and proline metabolism (map00330)
  Metabolic pathways (map01100)

Name of this enzyme: D-nopaline dehydrogenase
EC 1.5.1.19
Class: Oxidoreductases > Acting on the CH-NH group of donors > With NAD+ or NADP+ as acceptor
Systematic name: N2-(D-1,3-dicarboxypropyl)-L-arginine:NADP+ oxidoreductase (L-arginine-forming)
Also called: D-nopaline synthase; nopaline dehydrogenase; nopaline synthase; NOS; 2-N-(D-1,3-dicarboxypropyl)-L-arginine:NADP+ oxidoreductase (L-arginine-forming)

Comment
  In the reverse direction, forms D-nopaline from L-arginine and D-ornaline from L-ornithine.

Orthologs
  D-nopaline dehydrogenase (nos, K00296)

History
  EC 1.5.1.19 created 1984

References
  Kemp JD et al. Purification and characterization of the crown gall specific enzyme nopaline synthase. Biochemistry 18:3755-60 (1979) PMID:476084
